Relations of Homo sapiens MIR3133 in Comparative Toxicogenomics Database, through Pathway Commons

MIR3133 is affected by chromium(6+) [PMID 35101437]; sodium arsenite [PMID 28972549].